A mathematical model

Component interface
  values: C11 = 1.3 strain, C22 = 0.8 strain, C33 = 1.1 strain, C12 = 0.2 strain, C13 = 0.1 strain, C23 = -0.1 strain, c1 = 11 scale, c2 = 0.49 scale, c3 = 0.01 scale, Tdev11 = 0 stress, Tdev22 = 0 stress, Tdev33 = 0 stress, Tdev12 = 0 stress, Tdev13 = 0 stress, Tdev23 = 0 stress
Component equations
  trC = C11 + C22 + C33
  J = sqrt(C11 * C22 * C33 + C12 * C23 * C13 + C13 * C12 * C23 - C13 * C22 * C13 - C11 * C23 * C23 - C12 * C12 * C33)
  Ibar = trC * J^((-2) / 3)
  K11 = C22 * C33 - C23 * C23
  K12 = C23 * C13 - C12 * C33
  K13 = C12 * C23 - C22 * C13
  K22 = C11 * C33 - C13 * C13
  K23 = C12 * C13 - C11 * C23
  K33 = C11 * C22 - C12 * C12
  Tdev11 = 2 * c1 * J^((-2) / 3) * (1 - trC * K11 / (3 * J * J)) * exp(c2 * (Ibar - 3)) + 2 * (J - 1) * K11 / (0.01 * J)
  Tdev22 = 2 * c1 * J^((-2) / 3) * (1 - trC * K22 / (3 * J * J)) * exp(c2 * (Ibar - 3)) + 2 * (J - 1) * K22 / (0.01 * J)
  Tdev33 = 2 * c1 * J^((-2) / 3) * (1 - trC * K33 / (3 * J * J)) * exp(c2 * (Ibar - 3)) + 2 * (J - 1) * K33 / (0.01 * J)
  Tdev12 = 2 * c1 * J^((-2) / 3) * (0 - trC * K12 / (3 * J * J)) * exp(c2 * (Ibar - 3)) + 2 * (J - 1) * K12 / (0.01 * J)
  Tdev13 = 2 * c1 * J^((-2) / 3) * (0 - trC * K13 / (3 * J * J)) * exp(c2 * (Ibar - 3)) + 2 * (J - 1) * K13 / (0.01 * J)
  Tdev23 = 2 * c1 * J^((-2) / 3) * (0 - trC * K23 / (3 * J * J)) * exp(c2 * (Ibar - 3)) + 2 * (J - 1) * K23 / (0.01 * J)

This is MooneyRivlin (CellML model, repository hashem65/pygmoExample).

Publication: PMID pubmed_id

This is a CellML version of the Mooney-Rivlin constitutive material law, defining the relation between the eight independent strain components and the stress components. It is assumed that the strain components will be controlled externally by the application using this CellML model.
We'll use this component as the "interface" to the model, all other components are hidden via encapsulation in this component.
In this simple model we only have one component, which holds the six equations.